6-Carboxyhex-2-enoyl-CoA (cpd04111) in ModelSEED biochemistry

formula C28H39N7O19P3S, charge -5, mass 903.0; SMILES CC(C)(COP(=O)([O-])OP(=O)([O-])OC[C@H]1O[C@@H](n2cnc3c(N)ncnc32)[C@H](O)[C@@H]1OP(=O)([O-])[O-])[C@@H](O)C(=O)NCCC(=O)NCCSC(=O)/C=C/CCCC(=O)[O-]; InChIKey JLSPXYVUFSDGNY-RGWPIYMPSA-I

Synonyms: 2,3-Didehydro-pimeloyl-CoA; 2,3-didehydropimeloyl-CoA; 7-[2-[3-[4-[[[5-[(6-amino-9H-purin-9-yl)]-4-hydroxy-3- phosphonooxy-tetrahydrofuran-2-yl]methoxy-hydroxy-phosphinoyl] oxy-hydroxy-phosphinoyl]oxy-2-hydroxy-3,3-dimethyl-butanoyl] aminopropanoylamino]ethylsulfanyl]-7-oxo-hept-5-enoic acid

KEGG C06723; MetaCyc 6-CARBOXYHEX-2-ENOYL-COA

Consumed in:
- NADH + H+ + 6-Carboxyhex-2-enoyl-CoA => NAD + Pimeloyl-CoA (rxn03622, EC 1.3.1.62)
- H2O + 6-Carboxyhex-2-enoyl-CoA <=> 3-Hydroxypimelyl-CoA (rxn03880, EC 4.2.1.-)
- FADH2 + 6-Carboxyhex-2-enoyl-CoA => FAD + Pimeloyl-CoA (rxn12249)